Pathway figure: Altered gene expression profiles and signaling pathways in vitiligo
Paper: Novel immunological and genetic factors associated with vitiligo: A review. Salvador Luis Said-Fernandez, et al. Exp Ther Med. 2021 Apr;21(4):312. PMC7885061, F2
Text mining of the figure suggests these Homo sapiens genes: PIK3CB, RPS6KB1, BCL2, USF1, DCT, MLANA, TYRP1, MIR577, PTPN22, FOXP3, TNF, PDC
Text mining of the figure suggests these Mus musculus genes: Pik3cb, Rps6kb1, Bcl2, Usf1, Dct, Mlana, Tyrp1, Ptpn22, Foxp3, Tnf, Pdc

Caption: Altered gene expression profiles and signaling pathways in vitiligo. The figure highlights some of the genes and RNA levels that are upregulated or downregulated in patients with vitiligo, and some of the main processes in which these molecules participate, such as cell homoeostasis, the pigment pathway (genes that regulate pigmentation such as POMC, DCT and some microRNAs that regulate translation of genes in skin cells), immune response and inflammation. miR, microRNA; pDCs, plasmacytoid dendritic cells; ROS, reactive oxygen species; CTLA4, cytotoxic T-lymphocyte associated protein 4; FOXP3, forkhead box protein P3; LEF1, lymphoid enhancer-binding factor-1; PIK3CB, phosphatidylinositol-4,5-bisphosphate 3-kinase catalytic subunit β; PTPN22, protein tyrosine phosphatase non-receptor type 22; RPS6KB1, ribosomal protein S6 kinase β-1; USF1, upstream stimulatory factor 1; POMC, proopiomelanocortin; DCT, dopachrometautomerase; MLANA, melanoma antigen recognized by Th1 cells; TYRP1, tyrosinase-related protein 1.
